Pathway: L-histidine biosynthesis
Organism: Triticum aestivum (Wheat)

Class: Amino-acid biosynthesis

Sub-pathway: L-histidine from 5-phospho-alpha-D-ribose 1-diphosphate
Step 6 of 9: Imidazoleglycerol-phosphate dehydratase 1, chloroplastic, gene CAMPLR22A2D_LOCUS4590, UniProt P34048, EC 4.2.1.19
  D-erythro-1-(imidazol-4-yl)glycerol 3-phosphate = 3-(imidazol-4-yl)-2-oxopropyl phosphate + H2O [RHEA:11040]
  Cofactors: Mn(2+)
  Location: Plastid, chloroplast
  Evidence for the pathway: by similarity
Step 6 of 9: Imidazoleglycerol-phosphate dehydratase 3, chloroplastic, UniProt W5AWH5, EC 4.2.1.19
  D-erythro-1-(imidazol-4-yl)glycerol 3-phosphate = 3-(imidazol-4-yl)-2-oxopropyl phosphate + H2O [RHEA:11040]
  Cofactors: Mn(2+)
  Location: Plastid, chloroplast
  Evidence for the pathway: by similarity
Step 6 of 9: Imidazoleglycerol-phosphate dehydratase 2, chloroplastic, UniProt W5BGD1, EC 4.2.1.19
  D-erythro-1-(imidazol-4-yl)glycerol 3-phosphate = 3-(imidazol-4-yl)-2-oxopropyl phosphate + H2O [RHEA:11040]
  Cofactors: Mn(2+)
  Location: Plastid, chloroplast
  Evidence for the pathway: by similarity
